Possible Homo sapiens genes, matched automatically to the figure's text: EBP, CTNNB1, VDR

Caption: (A) Differentiation of mesenchymal stem cells is modulated by the key regulators PPARγ (adipogenesis) and Wnt (osteogenesis). A host of NHRs play a role in modulating the activity of these two key regulators. Glucocorticoid inhibits Wnt signaling by increasing the expression of Wnt antagonists DKK and sFRP (extracellular) and Axin (intracellular) and also by decreasing the expression of Wnts. PPARγ is also able to inhibit Wnt signaling by inducing the degradation of β-catenin under specific conditions. VDR can modulate differentiation by inhibiting DKK and sFRP, which pushes the cells towards osteoblast differentiation. Wnt, itself, can propagate osteogenesis by inhibiting PPARγ activity via the expression of Cyclin D1 and c-myc, which bind to PPARγ and inhibit its activity. β-catenin also increases the expression COUP-TFII, which represses PPARγ transcription. (B) Embryonic stem cells differentiate down a neuronal path under the influence of retinoic acid (RA), which is known to inhibit the Wnt pathway. RA activity also induces body axis extension in the developing embryo. This Wnt inhibition is, in part, effected by an RA-mediated increase in Wnt antagonists, Fzd and DKK. Wnts are responsible for caudal development in the mouse and dorsal development in the frog. A potential negative-feedback loop occurs during Wnt-mediated inhibition of CYP26, an enzyme that metabolizes RA. (C) Keratinocyte stem cells differentiate into sebocytes, follicle keratinocytes or epidermal keratinocytes, which comprise the interfollicular epidermis. VDR and β-catenin cooperate to induce differentiation into follicle keratinocytes, however, perturbation of β-catenin or VDR (independently of each other) leads to cysts that contain epidermal keratinocytes and sebocytes.
Paper: Cross-regulation of signaling pathways: an example of nuclear hormone receptors and the canonical Wnt pathway. Marcy E. Beildeck, et al. Exp Cell Res. ;316(11):1763-1772. PMC2878914, Figure 1
Pathway figure: Cross-regulation of signaling pathways: an example of nuclear hormone receptors and the canonical Wnt pathway
